CRTC1: pathway-derived functional interactions
Reactome functional interaction network. Organism: Homo sapiens.

- CRTC1 acts on and is inhibited (-) by [activation, inhibition] BHLHE40, CIPC, CREM, HDAC3, NCOR1, NR1D1, SIK1.
- CRTC1 is acted on by [expression control] NRF1.
- CRTC1 is functionally linked, without direction, to [same complex, shared input] FOS, JUN.
- CRTC1 is functionally linked, without direction, to [same complex] CREB1.
- CRTC1 is functionally linked, without direction, to [same reaction] ATF2, CREBBP, KMT2A, MEF2C, MEF2D, NPAS2, PPARGC1A, RBM4.
- CRTC1 is inhibited by (-) [inhibition] BMAL1, CLOCK.